UDP-N-acetyl-alpha-D-glucosamine biosynthesis in Bacillus anthracis (strain A0248)

Class: Nucleotide-sugar biosynthesis

Sub-pathway: N-acetyl-alpha-D-glucosamine 1-phosphate from alpha-D-glucosamine 6-phosphate (route II)
Step 2 of 2: Bifunctional protein GlmU, gene glmU (BAA_0059), UniProt C3P9J5, EC 2.7.7.23, 2.3.1.157
  alpha-D-glucosamine 1-phosphate + acetyl-CoA = N-acetyl-alpha-D-glucosamine 1-phosphate + CoA + H(+) [RHEA:13725]
  N-acetyl-alpha-D-glucosamine 1-phosphate + UTP + H(+) = UDP-N-acetyl-alpha-D-glucosamine + diphosphate [RHEA:13509]
  Cofactors: Mg(2+)
  Location: Cytoplasm
  Function: Catalyzes the last two sequential reactions in the de novo biosynthetic pathway for UDP-N-acetylglucosamine (UDP-GlcNAc). The C-terminal domain catalyzes the transfer of acetyl group from acetyl coenzyme A to glucosamine-1-phosphate (GlcN-1-P) to produce N-acetylglucosamine-1-phosphate (GlcNAc-1-P), which is converted into UDP-GlcNAc by the transfer of uridine 5-monophosphate (from uridine 5-triphosphate), a reaction catalyzed by the N-terminal domain.
  Evidence for the pathway: by sequence model

Sub-pathway: UDP-N-acetyl-alpha-D-glucosamine from N-acetyl-alpha-D-glucosamine 1-phosphate
Step 1 of 1: Bifunctional protein GlmU, gene glmU (BAA_0059), UniProt C3P9J5, EC 2.7.7.23, 2.3.1.157
  alpha-D-glucosamine 1-phosphate + acetyl-CoA = N-acetyl-alpha-D-glucosamine 1-phosphate + CoA + H(+) [RHEA:13725]
  N-acetyl-alpha-D-glucosamine 1-phosphate + UTP + H(+) = UDP-N-acetyl-alpha-D-glucosamine + diphosphate [RHEA:13509]
  Cofactors: Mg(2+)
  Location: Cytoplasm
  Evidence for the pathway: by sequence model
